dTDP-4-acetamido-4,6-dideoxy-D-glucose:2-oxoglutarate aminotransferase
KEGG reaction R02772

[Equation]
dTDP-4-acetamido-4,6-dideoxy-D-glucose + 2-Oxoglutarate + CoA <=> dTDP-4-oxo-6-deoxy-D-glucose + L-Glutamate + Acetyl-CoA

[Compounds]
- CoA (C00010, C21H36N7O16P3S)
- Acetyl-CoA (C00024, C23H38N7O17P3S)
- L-Glutamate (C00025, C5H9NO4)
- 2-Oxoglutarate (C00026, C5H6O5)
- dTDP-4-acetamido-4,6-dideoxy-D-glucose (C06018, C18H29N3O15P2)
- dTDP-4-oxo-6-deoxy-D-glucose (C11907, C16H24N2O15P2)

[Substrate-product pairs]
- CoA / Acetyl-CoA (RC00004)
- L-Glutamate / 2-Oxoglutarate (RC00006)
- dTDP-4-acetamido-4,6-dideoxy-D-glucose / dTDP-4-oxo-6-deoxy-D-glucose (RC01848)

[Enzymes]
- dTDP-4-amino-4,6-dideoxy-D-glucose transaminase (EC 2.6.1.33)

[Comment]
- multi-step reaction (R02773 and an unknown N-acetyltransferase)
